Organism: Homo sapiens

Regulation collected from pathway and interaction resources:
1. Signalling regulators without a cited paper, each activates [this gene product]: IFNG [Wang]
2. AR (Androgen receptor) regulates transcription of [this gene product] [HTRIdb; PMID 20610535]
3. FOXP3 (Forkhead box protein P3) regulates transcription of [this gene product] [HTRIdb; PMID 20554955]

Intercellular roles and location: intracellular, transmembrane, transmembrane predicted

Target: MDM1
Identifier: Q8TC05
Protein name: Stabilizer of axonemal microtubules 6